Pathway figure: Hepatic 3D spheroid models for the detection and study of compounds with cholestatic liability
Paper: Hepatic 3D spheroid models for the detection and study of compounds with cholestatic liability. Delilah F. G. Hendriks, et al. Sci Rep. 2016;6:35434. PMC5069690, F6
Automatic matches of the figure's words to Homo sapiens gene names (unchecked): ABCB11, SRXN1, TNFRSF10B

Caption: Chlorpromazine induces oxidative stress, which is associated with the disruption of the F-actin cytoskeleton integrity, leading to intracellular BA accumulation. The oxidative stress is further synergistically enhanced by chlorpromazine and the accumulated BAs at toxic concentrations. In addition, chlorpromazine inhibits the expression of ABCB11, encoding BSEP, further aggravating BA accumulation. The accumulated toxic BAs induce DR5 expression, leading to the activation of the death receptor signalling pathway. Collectively, these events result in cell death.
